MNXR192382: 5'-deoxyadenosine ribohydrolase

Reaction: 5'-deoxyadenosine + H2O = 5-deoxy-D-ribose + adenine
Mass and charge balanced.
Compounds:
- 5'-deoxyadenosine (MNXM1103313; chebi:17319), C10H13N5O3, charge 0, SMILES C[C@H]1O[C@@H](N2C=NC3=C2N=CN=C3N)[C@H](O)[C@@H]1O
- H2O (WATER; mnx:WATER), H2O, charge 0, SMILES [H]O[H]
- 5-deoxy-D-ribose (MNXM1364503; chebi:149540), C5H10O4, charge 0, SMILES C[C@H]1OC(O)[C@H](O)[C@@H]1O
- adenine (MNXM168; chebi:16708), C5H5N5, charge 0, SMILES NC1=C2N=CNC2=NC=N1
EC numbers: 3.2.2.9 (adenosylhomocysteine nucleosidase)

The same reaction in each source database:
- KEGG R12621 (5'-deoxyadenosine ribohydrolase): 5'-Deoxyadenosine + H2O <=> 5-Deoxy-D-ribose + Adenine
- MetaCyc RXN0-6550: 5'-deoxyadenosine + H2O => 5-deoxy-D-ribose + adenine
- Rhea 29859: 5'-deoxyadenosine + H2O = 5-deoxy-D-ribose + adenine
- ModelSEED rxn08013 (RXN0-6550.c; 5'-deoxyadenosine nuclosidase): H2O + 5'-Deoxyadenosine = Adenine + 5'-deoxyribose
